THR4 (SGD:S000000649)
Organism: Saccharomyces cerevisiae S288C
Type: Gene Ontology causal activity model

Annotated activities:
- THR4 acts in L-threonine biosynthetic process [PMID 8082795]
- THR4 has threonine synthase activity [PMID 8082795]
Other statements:
- THR4 (located in cytoplasm) [PMID 14562095]
- THR4 (located in nucleus) [PMID 14562095]